MNXR205463: reaction in the MetaNetX namespace

Reaction: (S)-carnitine (MNXM1105736) [side 1] + Tetracosapentaenoyl carnitine (MNXM9139) [side 2] = (S)-carnitine (MNXM1105736) [side 2] + Tetracosapentaenoyl carnitine (MNXM9139) [side 1]
Mass and charge balanced. Transport between compartments.
Compounds:
- (S)-carnitine (MNXM1105736; chebi:11060), C7H15NO3, charge 0, SMILES C[N+](C)(C)C[C@@H](O)CC(=O)[O-]
- Tetracosapentaenoyl carnitine (MNXM9139; biggM:tetpent3crn), C31H51NO4, charge 0, SMILES CCC=CCC=CCC=CCC=CCC=CCCCCCCCC(=O)OC(CC(=O)[O-])C[N+](C)(C)C

The same reaction in each source database:
- VMH HMR_2922: L-Carnitine [endoplasmic reticulum] + tetracosapentaenoyl carnitine [cytosol] => L-Carnitine [cytosol] + tetracosapentaenoyl carnitine [endoplasmic reticulum]
